Pathway: pectin degradation
Organism: Cereibacter sphaeroides (strain KD131 / KCTC 12085) (Rhodobacter sphaeroides)

Class: Glycan metabolism

Sub-pathway: 2-dehydro-3-deoxy-D-gluconate from pectin
Step 4 of 5: 4-deoxy-L-threo-5-hexosulose-uronate ketol-isomerase, gene kduI (RSKD131_1815), UniProt B9KKM8, EC 5.3.1.17
  5-dehydro-4-deoxy-D-glucuronate = 3-deoxy-D-glycero-2,5-hexodiulosonate [RHEA:23896]
  Cofactors: Zn(2+)
  Evidence for the pathway: by sequence model
